One subsystem of iEcHS_1320, a genome-scale metabolic model of Escherichia coli HS: 23 reactions and 24 genes.

1. 3-deoxy-D-arabino-heptulosonate 7-phosphate synthetase, EC 2.5.1.54
   D-Erythrose 4-phosphate + H2O + Phosphoenolpyruvate → 2-Dehydro-3-deoxy-D-arabino-heptonate 7-phosphate + Phosphate  (cytosol)
   Genes: aroF [EcHS_A2758] or aroG [EcHS_A0808] or aroH [EcHS_A1784]

2. 3-dehydroquinate synthase, EC 4.2.3.4
   2-Dehydro-3-deoxy-D-arabino-heptonate 7-phosphate → 3-Dehydroquinate + Phosphate  (cytosol)
   Genes: aroB [EcHS_A3585]

3. 3-dehydroquinate dehydratase, irreversible, EC 4.2.1.10
   3-Dehydroquinate → 3-Dehydroshikimate + H2O  (cytosol)
   Genes: aroD [EcHS_A1774]

4. Shikimate dehydrogenase, EC 1.1.1.25, 1.1.1.282
   3-Dehydroshikimate + H+ + Nicotinamide adenine dinucleotide phosphate - reduced ⇌ Nicotinamide adenine dinucleotide phosphate + Shikimate  (cytosol)
   Genes: EcHS_A1773 or aroE [EcHS_A3475]

5. Shikimate kinase, EC 2.7.1.71
   ATP + Shikimate → ADP + H+ + Shikimate 5-phosphate  (cytosol)
   Genes: aroK [EcHS_A3586] or aroL [EcHS_A0456]

6. 3-phosphoshikimate 1-carboxyvinyltransferase, EC 2.5.1.19
   Phosphoenolpyruvate + Shikimate 5-phosphate ⇌ 5-O-(1-Carboxyvinyl)-3-phosphoshikimate + Phosphate  (cytosol)
   Genes: aroA [EcHS_A1014]

7. Chorismate synthase, EC 4.2.3.5
   5-O-(1-Carboxyvinyl)-3-phosphoshikimate → Chorismate + Phosphate  (cytosol)
   Genes: aroC [EcHS_A2481]

8. Anthranilate synthase, EC 4.1.3.27
   Chorismate + L-Glutamine → Anthranilate + L-Glutamate + H+ + Pyruvate  (cytosol)
   Genes: trpD [EcHS_A1372] and trpE [EcHS_A1373]

9. Acetyl-CoA:anthranilate acetyltransferase
   Acetyl-CoA + Anthranilate → N-Acetylanthranilate + Coenzyme A  (cytosol)
   Genes: EcHS_A1547

10. Anthranilate phosphoribosyltransferase, EC 2.4.2.18
   Anthranilate + 5-Phospho-alpha-D-ribose 1-diphosphate → Diphosphate + N-(5-Phospho-D-ribosyl)anthranilate  (cytosol)
   Genes: trpD [EcHS_A1372]

11. Phosphoribosylanthranilate isomerase (irreversible), EC 5.3.1.24
   N-(5-Phospho-D-ribosyl)anthranilate → 1-(2-Carboxyphenylamino)-1-deoxy-D-ribulose 5-phosphate  (cytosol)
   Genes: trpC [EcHS_A1371]

12. Indole-3-glycerol-phosphate synthase, EC 4.1.1.48
   1-(2-Carboxyphenylamino)-1-deoxy-D-ribulose 5-phosphate + H+ → C'-(3-Indolyl)-glycerol 3-phosphate + CO2 + H2O  (cytosol)
   Genes: trpC [EcHS_A1371]

13. Tryptophan synthase (indoleglycerol phosphate), EC 4.2.1.20
   C'-(3-Indolyl)-glycerol 3-phosphate + L-Serine → Glyceraldehyde 3-phosphate + H2O + L-Tryptophan  (cytosol)
   Genes: trpA [EcHS_A1369] and trpB [EcHS_A1370]

14. Tryptophanase (L-tryptophan), EC 4.1.99.1
   H2O + L-Tryptophan ⇌ Indole + Ammonium + Pyruvate  (cytosol)
   Genes: tnaA [EcHS_A3922]

15. Tryptophan synthase (indole), EC 4.2.1.122, 4.2.1.20
   Indole + L-Serine → H2O + L-Tryptophan  (cytosol)
   Genes: trpA [EcHS_A1369] and trpB [EcHS_A1370]

16. Tryptophan synthase (indoleglycerol phosphate), EC 4.1.2.8, 4.2.1.20
   C'-(3-Indolyl)-glycerol 3-phosphate → Glyceraldehyde 3-phosphate + Indole  (cytosol)
   Genes: trpA [EcHS_A1369] and trpB [EcHS_A1370]

17. Phenylalanine transaminase, EC 2.6.1.57, 2.6.1.5, 2.6.1.9, 2.6.1.1
   2-Oxoglutarate + L-Phenylalanine ⇌ L-Glutamate + Phenylpyruvate  (cytosol)
   Genes: tyrB [EcHS_A4294] or aspC [EcHS_A1036] or ilvE [EcHS_A3987]

18. Tyrosine transaminase, EC 2.6.1.57, 2.6.1.5, 2.6.1.9, 2.6.1.1
   2-Oxoglutarate + L-Tyrosine ⇌ 3-(4-Hydroxyphenyl)pyruvate + L-Glutamate  (cytosol)
   Genes: tyrB [EcHS_A4294] or aspC [EcHS_A1036]

19. Chorismate mutase, EC 5.4.99.5
   Chorismate → Prephenate  (cytosol)
   Genes: pheA [EcHS_A2756] or tyrA [EcHS_A2757]

20. Prephenate dehydrogenase, EC 1.3.1.12
   Nicotinamide adenine dinucleotide + Prephenate → 3-(4-Hydroxyphenyl)pyruvate + CO2 + Nicotinamide adenine dinucleotide - reduced  (cytosol)
   Genes: tyrA [EcHS_A2757]

21. Prephenate dehydratase, EC 4.2.1.91, 4.2.1.51
   H+ + Prephenate → CO2 + H2O + Phenylpyruvate  (cytosol)
   Genes: pheA [EcHS_A2756]

22. Quinate dehydrogenase, EC 1.1.1.24, 1.1.1.282
   Nicotinamide adenine dinucleotide + Quinate ⇌ 3-Dehydroquinate + 2 H+ + Nicotinamide adenine dinucleotide - reduced  (cytosol)
   Genes: EcHS_A1773

23. Phospho-L-tyrosine phosphatase (periplasmic)
   H2O + Phosphotyrosine → Phosphate + L-Tyrosine  (periplasm)
   Genes: aphA

Genes: EcHS_A1547, trpD, trpE, pheA, tyrA, aroC, aroB, aroD, aroF, aroG, aroH, trpC, tyrB, aspC, ilvE, aroA, EcHS_A1773, aroE, aroK, aroL, tnaA, trpA, trpB, aphA

Subsystem: Tyrosine, Tryptophan, and Phenylalanine Metabolism